MNXR156327: Exchange reaction for 2-hydroxy-atorvastatin-lactone-glucuronide in bile

Reaction: 2-hydroxy-atorvastatin-lactone-glucuronide [side 1] = 2-hydroxy-atorvastatin-lactone-glucuronide [side 2]
Mass and charge balanced. Transport between compartments.
Compounds:
- 2-hydroxy-atorvastatin-lactone-glucuronide (MNXM744414; biggM:2hatvlacgluc), C39H41FN2O11, charge 0, SMILES CC(C)C1=C(C(=O)NC2=CC=CC=C2O)C(C2=CC=CC=C2)=C(C2=CC=C(F)C=C2)N1CCC1CC(OC2OC(C(=O)O)C(O)C(O)C2O)CC(=O)O1

The same reaction in each source database:
- BiGG 2HATVLACGLUCitr: 2-hydroxy-atorvastatin-lactone-glucuronide [cytosol] = 2-hydroxy-atorvastatin-lactone-glucuronide [endoplasmic reticulum]
- BiGG EX_2hatvlacgluc_e (Exchange reaction for 2-hydroxy-atorvastatin-lactone-glucuronide in bile): 2-hydroxy-atorvastatin-lactone-glucuronide [model boundary] = 2-hydroxy-atorvastatin-lactone-glucuronide [extracellular]
- VMH 2HATVLACGLUCitr: 2-hydroxy-atorvastatin-lactone-glucuronide [endoplasmic reticulum] => 2-hydroxy-atorvastatin-lactone-glucuronide [cytosol]
- VMH 2HATVLACGLUCt: 2-hydroxy-atorvastatin-lactone-glucuronide [extracellular] => 2-hydroxy-atorvastatin-lactone-glucuronide [cytosol]
- VMH 2HATVLACGLUCtex: 2-hydroxy-atorvastatin-lactone-glucuronide [extracellular] => 2-hydroxy-atorvastatin-lactone-glucuronide [periplasm]
